Plasmalogens
Mus musculus, Comparative Toxicogenomics Database, MeSH D010955

Effects on cell and tissue processes:
- [Dietary Fats affects regulation of lipid metabolic process] which results in decreased abundance of Plasmalogens, in Colon, Epithelium (PMID 29346762)
